# FMN regulon

Organism: Staphylococcus aureus subsp. aureus N315
Source: RegPrecise 3
Regulator type: RNA regulatory element
Size: 5 genes in 2 operons
Method: comparative genomics reconstruction; positions are relative to the first gene's start codon

Regulated operons:
Operon ribU
  Element: AGGTTTTTTGTTGTG... at -63 (score 122.9)
  ribU (SA1316): Substrate-specific component RibU of riboflavin ECF transporter
Operon ribD-ribE-ribBA-ribH
  Element: GTTAATTATCGACAA... at -128 (score 123.3)
  ribD (SA1589): Diaminohydroxyphosphoribosylaminopyrimidine deaminase (EC 3.5.4.26) / 5-amino-6-(5-phosphoribosylamino)uracil reductase (EC 1.1.1.193)
  ribE (SA1588): Riboflavin synthase alpha chain (EC 2.5.1.9)
  ribBA (SA1587): 3,4-dihydroxy-2-butanone 4-phosphate synthase / GTP cyclohydrolase II (EC 3.5.4.25)
  ribH (SA1586): 6,7-dimethyl-8-ribityllumazine synthase (EC 2.5.1.9)

Biological process: Riboflavin biosynthesis
Effector: Flavin mononucleotide
Regulator family: RF00050
Regulog: FMN - Staphylococcaceae
